Pathway figure: Regulation by zinc of the ERK1/2 signaling cascade
Paper: Zinc and the ERK Kinases in the Developing Brain. J. R. Nuttall, et al. Neurotox Res. ;21(1):128-141. PMC4316815, Fig. 2
Candidate Homo sapiens genes, from OCR of the figure and alias matching: BDNF, GPR39, CSK

Caption: Regulation by zinc of the ERK1/2 signaling cascade. Zinc could activate the ERK1/2 signaling pathway at various levels: 1 zinc inhibits phosphatases that are involved in ERK1/2 dephosphorylation, and zinc inhibits kinases that indirectly regulate the phosphorylation levels of receptors that subsequently activate the ERK cascade; 2 zinc can directly bind to and activate receptors (e.g., GPR39) which have ERK1/2 as a downstream signaling cascade; and 3 zinc can activate MMPs, which subsequently cleave and activate substrates (e.g., pro-BDNF) releasing ligands (e.g. BDNF) that activate receptors upstream from the ERK1/2 cascade
